Organism: Homo sapiens

Regulation collected from pathway and interaction resources:
1. STK38 (Serine/threonine-protein kinase 38) acts on [this gene product] [HINT, IntAct, PhosphoPoint; PMID 25852190, 32707033, 33961781]
2. Binding partners, no direction known: STK38L [HINT, IntAct; PMID 24366813, 25852190, 30108113, 33961781, 35271311, 32296183]

Intercellular roles and location: intracellular

Target: MOB2
Identifier: Q70IA6
Protein name: MOB kinase activator 2